Text mining of the figure suggests these Mus musculus genes: Sphk1, Sphk2, Spl

Caption: Sphingolipid structure and basic metabolism. (a) Structure of d18:1/18:0 ceramide (Cer) and sphingomyelin (SM). (b) Sphingolipid biosynthesis and breakdown. De novo synthesis of sphingolipids occurs in the endoplasmic reticulum, producing ceramides from serine and palmitoyl Coenzyme A (CoA). Ceramide transfer protein (CERT) transfers ceramides to the Golgi, where they are converted to SM and glycosphingolipids, such as hexosylceramide (HexCer) and sulfatide. Sphingolipid breakdown in lysosomes results in the generation of sphingosine (Sph), which can be recycled back to ceramide in the salvage pathway or phosphorylated by sphingosine kinase 1 (SphK1) or SphK2, forming sphingosine 1-phosphate (S1P). S1P can also be reutilized for sphingolipid synthesis in the salvage pathway or broken down in the endoplasmic reticulum by S1P lyase (SPL).
Paper: A Novel Function of Sphingosine Kinase 2 in the Metabolism of Sphinga-4,14-Diene Lipids. Timothy Andrew Couttas, et al. Metabolites. 2020 Jun;10(6):236. PMC7344861, F1
Pathway figure: Sphingolipid structure and basic metabolism
